# Hydroxyacyl-coenzyme A dehydrogenase, mitochondrial (Hydroxyacyl-CoA dehydrogenase, HADH, UniProt F1N338)

Organism: not recorded
Copies in the complex: 2

## Reactions catalysed
3-Hydroxyhexadecanoyl-CoA + NAD <=> 3-Oxohexadecanoyl-CoA + NADH + Hydrogen Ion
3-Hydroxytetradecanoyl-CoA + NAD <=> 3-Oxotetradecanoyl-CoA + NADH + Hydrogen Ion
3-Hydroxydodecanoyl-CoA + NAD <=> 3-Oxododecanoyl-CoA + NADH + Hydrogen Ion
3-Hydroxydecanoyl-CoA + NAD <=> 3-Oxodecanoyl-CoA + Hydrogen Ion + NADH
3-Hydroxyoctanoyl-CoA + NAD <=> 3-Oxooctanoyl-CoA + Hydrogen Ion + NADH
3-Hydroxyhexanoyl-CoA + NAD <=> 3-Oxohexanoyl-CoA + NADH + Hydrogen Ion
3-Hydroxybutyryl-CoA + NAD => Acetoacetyl-CoA + NADH + Hydrogen Ion
(S)-Hydroxyoctadecanoyl-CoA + NAD => 3-Oxooctadecanoyl-CoA + NADH + Hydrogen Ion